RHEA:29087: menaquinone-8 + (S)-malate = menaquinol-8 + oxaloacetate

Left side:
- menaquinone-8: CHEBI:44027; formula C51H72O2, charge 0; SMILES CC(C)=CCC/C(C)=C/CC/C(C)=C/CC/C(C)=C/CC/C(C)=C/CC/C(C)=C/CC/C(C)=C/CC/C(C)=C/CC1=C(C)C(=O)c2ccccc2C1=O
- (S)-malate [(S)-malate(2−)]: CHEBI:15589; formula C4H4O5, charge -2; SMILES O=C([O-])C[C@H](O)C(=O)[O-]
Right side:
- menaquinol-8: CHEBI:61684; formula C51H74O2, charge 0; SMILES CC(C)=CCC/C(C)=C/CC/C(C)=C/CC/C(C)=C/CC/C(C)=C/CC/C(C)=C/CC/C(C)=C/CC/C(C)=C/Cc1c(C)c(O)c2ccccc2c1O
- oxaloacetate [oxaloacetate(2−)]: CHEBI:16452; formula C4H2O5, charge -2; SMILES O=C([O-])CC(=O)C(=O)[O-]
Reaction SMILES (left to right): CC(C)=CCC/C(C)=C/CC/C(C)=C/CC/C(C)=C/CC/C(C)=C/CC/C(C)=C/CC/C(C)=C/CC/C(C)=C/C/C1=C(\C)C(=O)C2=CC=CC=C2C1=O.O=C([O-])C[C@H](O)C(=O)[O-]>>CC(C)=CCC/C(C)=C/CC/C(C)=C/CC/C(C)=C/CC/C(C)=C/CC/C(C)=C/CC/C(C)=C/CC/C(C)=C/CC1=C(O)C2=CC=CC=C2C(O)=C1C.O=C([O-])CC(=O)C(=O)[O-]
Status: approved, chemically balanced.
Gene Ontology function: GO:0008924 L-malate dehydrogenase (quinone) activity
Specific form of: a menaquinone + (S)-malate = a menaquinol + oxaloacetate (RHEA:30095)

Literature: PMID:9660197, PMID:11092847
